# SecY interacting protein Syd
KEGG ortholog K15723
Symbol: syd

[Genes in model organisms]
Escherichia coli K-12 MG1655: syd
